Data on one enzyme class from the literature (BRENDA)
Reaction: UDP-N-acetyl-alpha-D-galactosamine + 3-O-[N-acetyl-beta-D-glucosaminyl-(1->4)-alpha-D-mannosyl]-L-threonyl-[protein] = UDP + 3-O-[N-acetyl-beta-D-galactosaminyl-(1->3)-N-acetyl-beta-D-glucosaminyl-(1->4)-alpha-D-mannosyl]-L-threonyl-[protein]

Stevens, E.; Carss, K.J.; Cirak, S.; Foley, A.R.; Torelli, S.; Willer, T.; Tambunan, D.E.; Yau, S.; Brodd, L.; Sewry, C.A.; Feng, L.; Haliloglu, G.; Orhan, D.; Dobyns, W.B.; Enns, G.M.; Manning, M.; Krause, A.; Salih, M.A.; Walsh, C.A.; Hurles, M.; Campbell, K.P.; Manzini, M.C.; Manzini, M.C.; Stemple, D.; Lin, Y.Y. Mutations in B3GALNT2 cause congenital muscular dystrophy and hypoglycosylation of alpha-dystroglycan (2013), Am. J. Hum. Genet., 92, 354-365.
Organisms: Danio rerio, Homo sapiens
Natural substrates and products: UDP-N-acetyl-alpha-D-galactosamine + 3-O-[N-acetyl-beta-D-glucosaminyl-(1->4)-alpha-D-mannosyl]-L-threonyl-[protein] -> UDP + 3-O-[N-acetyl-beta-D-galactosaminyl-(1->3)-N-acetyl-beta-D-glucosaminyl-(1->4)-alpha-D-mannosyl]-L-threonyl-[protein] [Homo sapiens, Danio rerio]
Function: malfunction (knockdown of b3galnt2 in zebrafish recapitulates the human congenital muscular dystrophy phenotype with reduced motility, brain abnormalities, and disordered muscle fibers with evidence of damage to both the myosepta and the sarcolemma. Functional dystroglycan glycosylation is also reduced) [Danio rerio]; malfunction (mutations in B3GALNT2 cause congenital muscular dystrophy and hypoglycosylation of alpha-dystroglycan) [Homo sapiens]; metabolism (the enzyme is involved in the functional glycosylation of alpha-dystroglycan) [Homo sapiens, Danio rerio]
Localisation: endoplasmic reticulum [Homo sapiens, Danio rerio]
Source tissue: fibroblast [Homo sapiens, Danio rerio]

Matsuo, T.; Komatsu, M.; Yoshimaru, T.; Kiyotani, K.; Miyoshi, Y.; Sasa, M.; Katagiri, T. Involvement of B3GALNT2 overexpression in the cell growth of breast cancer (2014), Int. J. Oncol., 44, 427-434.
Organisms: Homo sapiens
Natural substrates and products: UDP-N-acetyl-alpha-D-galactosamine + 3-O-[N-acetyl-beta-D-glucosaminyl-(1->4)-alpha-D-mannosyl]-L-threonyl-[protein] -> UDP + 3-O-[N-acetyl-beta-D-galactosaminyl-(1->3)-N-acetyl-beta-D-glucosaminyl-(1->4)-alpha-D-mannosyl]-L-threonyl-[protein]
Function: malfunction (knockdown of B3GALNT2 expression attenuates cell growth and induced apoptosis in breast cancer cells)
Expression: up-regulated (expression is exclusively upregulated in the majority of breast cancers)
Source tissue: breast cancer cell
Post-translational modification: glycoprotein (the enzyme is N-glycosylated on both Asn-116 and Asn-174. This modification is necessary for its secretion in breast cancer cells)

Hiruma, T.; Togayachi, A.; Okamura, K.; Sato, T.; Kikuchi, N.; Kwon, Y.; Nakamura, A.; Fujimura, K.; Gotoh, M.; Tachibana, K.; Ishizuka, Y.; Noce, T.; Nakanishi, H.; Narimatsu, H. A novel human beta1,3-N-acetylgalactosaminyltransferase that synthesizes a unique carbohydrate structure, GalNAcbeta1-3GlcNAc (2004), J. Biol. Chem., 279, 14087-14095.
Organisms: Homo sapiens
Natural substrates and products: UDP-N-acetyl-alpha-D-galactosamine + 3-O-[N-acetyl-beta-D-glucosaminyl-(1->4)-alpha-D-mannosyl]-L-threonyl-[protein] -> UDP + 3-O-[N-acetyl-beta-D-galactosaminyl-(1->3)-N-acetyl-beta-D-glucosaminyl-(1->4)-alpha-D-mannosyl]-L-threonyl-[protein]
Substrates and products: the enzyme shows no activity toward any glycolipid, Gal-beta-4-mitrophenyl, Gal-beta-O-4-nitrophenyl, Gal-NAc-alpha-benzyl, GalNAc-beta-4-nitrophenyl, Glc-alpha-4-nitrophenyl, GlcA-beta-4-nitrophenyl, Fuc-alpha-4-nitrophenyl, Xyl-alpha-4-nitrophenyl, Xyl-beta-4-nitrophenyl, Man-alpha-4-nitrophenyl, lactoside-benzyl, lactosylceramide, galactocenebroside type 1, paragloboside, globoside, Galbeta(1->4)GalNAc-alpha-4-nitrophenyl, Galbeta(1->3)GlcNAc-beta-4-nitrophenyl, and Galbeta(1->3)GalNAcalpha(core1)-4-nitrophenyl; UDP-N-acetyl-alpha-D-galactosamine + 4-nitrophenyl-beta-D-glucose -> ? (2% activity compared to GlcNAc-beta-benzyl); UDP-N-acetyl-alpha-D-galactosamine + calf fetuin -> ? (the enzyme efficiently transfers GalNAc to N-glycans of fetal calf fetuin, which is treated with neuraminidase and beta-galactosidase); UDP-N-acetyl-alpha-D-galactosamine + Gal-beta(1->3)(GlcNAcbeta(1->6))GalNAcalpha1-O-4-nitrophenyl -> ? (best acceptor substrate, 185% activity compared to GlcNAc-beta-benzyl); UDP-N-acetyl-alpha-D-galactosamine + Glc-NAcbeta(1->6)GalNAcalpha1-O-4-nitrophenyl -> ? (19% activity compared to GlcNAc-beta-benzyl); UDP-N-acetyl-alpha-D-galactosamine + GlcNAc-beta-benzyl -> ? (100% activity); UDP-N-acetyl-alpha-D-galactosamine + GlcNAcbeta(1->3)GalNAcalpha-4-nitrophenyl -> UDP + GalNAcbeta(1->3)GlcNAcbeta(1->3)GalNAcalpha-4-nitrophenyl (8% activity compared to GlcNAc-beta-benzyl); UDP-N-acetyl-alpha-D-galactosamine + GlcNAcbeta(1->4)GlcNAcbeta1-O-benzyl -> ? (29% activity compared to GlcNAc-beta-benzyl)
Source tissue: adipose tissue; heart; ovary; prostate gland; skeletal muscle; testis (highest expression)
Subunits: x * 55000, SDS-PAGE
Molecular weight: 55000 Da (x * 55000, SDS-PAGE)
Cloning: expressed in HEK-293T cells

Yoshida-Moriguchi, T.; Willer, T.; Anderson, M.E.; Venzke, D.; Whyte, T.; Muntoni, F.; Lee, H.; Nelson, S.F.; Yu, L.; Campbell, K.P. SGK196 is a glycosylation-specific O-mannose kinase required for dystroglycan function (2013), Science, 341, 896-899.
Organisms: Homo sapiens
Natural substrates and products: UDP-N-acetyl-alpha-D-galactosamine + 3-O-[N-acetyl-beta-D-glucosaminyl-(1->4)-alpha-D-mannosyl]-L-threonyl-[protein] -> UDP + 3-O-[N-acetyl-beta-D-galactosaminyl-(1->3)-N-acetyl-beta-D-glucosaminyl-(1->4)-alpha-D-mannosyl]-L-threonyl-[protein]
Function: physiological function (beta-1,3-N-acetylgalactosaminyltransferase2 B3GALNT2 and protein O-mannose beta-1,4-Nacetylglucosaminyltransferase GTDC2 act coordinately on O-mannose to synthesize the O-mannosyl glycan GalNAc-beta-3-GlcNAc-beta-4-Man present in alpha-dystroglycan. Kinase SGK196 phosphorylates the 6-position of O-mannose using ATP)
Localisation: endoplasmic reticulum
Source tissue: HEK-293 cell
Application: medicine (mutations in GTDC2, beta-1,3-N-acetylgalactosaminyltransferase 2B3GALNT2, and kinase SGK196 disrupt dystroglycan receptor function and lead to congenital muscular dystrophy)

Hedberg, C.; Oldfors, A.; Darin, N. B3GALNT2 is a gene associated with congenital muscular dystrophy with brain malformations (2014), Eur. J. Hum. Genet., 22, 707-710.
Organisms: Homo sapiens
Application: medicine (a 5-year-old patient heterozygous for a one-base duplication and a missense mutation in the gene B3GALNT2 patient shows psychomotor retardation, ataxia, spasticity, muscle weakness and increased serum creatine kinase levels. The skeletal muscle displays reduced glycosylated alpha-dystroglycan. The brain at 3.5 years of age shows increased T2 signal from supratentorial and infratentorial white matter, a hypoplastic pons and subcortical cerebellar cysts. The patient shows a milder phenotype than previously described patients with mutations in the B3GALNT2 gene)

Wu, Z.L.; Tatge, T.J.; Grill, A.E.; Zou, Y. Detecting and imaging O-GlcNAc sites using glycosyltransferases a systematic approach to study O-GlcNAc (2018), Cell Chem. Biol., 25, 1428-1435 .
Organisms: Homo sapiens
Substrates and products: UDP-N-acetyl-alpha-D-galactosamine + 3-O-N-acetyl-beta-D-glucosaminyl-[Ser347 of human casein kinase II peptide] -> UDP + 3-O-[N-acetyl-beta-D-galactosaminyl-(1->3)-N-acetyl-beta-D-glucosaminyl]-[Ser347 of human casein kinase II peptide]
Source tissue: commercial preparation
Application: analysis (detection and/or imaging of O-GlcNAc as well as potential sites for O-GlcNAc modification on biological samples. Occupied modification sites are detected using in vitro incorporation of azido-GalNAc by B3GALNT2, and unoccupied sites are detected by in vitro incorporation of azido-GlcNAc by O-GlcNAc transferase (OGT), via click chemistry)

Enzyme: EC 2.4.1.313: protein O-mannose beta-1,3-N-acetylgalactosaminyltransferase.
Class: Transferases > Glycosyltransferases > Hexosyltransferases
Synonyms: B3GALNT2, beta 1,3-N-acetylgalactosaminyltransferase2, beta-1,3-N-acetylgalactosaminyltransferase 2, beta1,3-N-acetylgalactosaminyltransferase II, beta1,3-N-acetylgalactosaminyltransferase-II, beta3GalNAc-T2, UDP-GalNAc:beta-1,3-N-acetylgalactosaminyltransferase 2
MetaCyc pathways: protein O-mannosylation III (mammals, core M3)
Stevens 2013, Names used: B3GALNT2 [Homo sapiens, Danio rerio]; beta-1,3-N-acetylgalactosaminyltransferase 2 [Homo sapiens, Danio rerio]
Matsuo 2014, Names used: B3GALNT2; beta1,3-N-acetylgalactosaminyltransferase II
Hiruma 2004, Protein: B3GALNT2 (Q8NCR0)
Hiruma 2004, Names used: beta1,3-N-acetylgalactosaminyltransferase-II; beta3GalNAc-T2
Yoshida-Moriguchi 2013, Protein: B3GALNT2 (Q8NCR0)
Yoshida-Moriguchi 2013, Names used: B3GALNT2; beta 1,3-N-acetylgalactosaminyltransferase2; UDP-GalNAc:beta-1,3-N-acetylgalactosaminyltransferase 2
Hedberg 2014, Protein: B3GALNT2 (Q8NCR0)
Wu 2018, Protein: B3GALNT2 (Q8NCR0)